EC 1.14.14.22: dibenzothiophene sulfone monooxygenase (BRENDA) (part 2 of 2)
Reaction: dibenzothiophene-5,5-dioxide + FMNH2 + NADH + O2 = 2'-hydroxybiphenyl-2-sulfinate + H2O + FMN + NAD+ + H+

Gray, K.A.; Pogrebinsky, O.S.; Mrachko, G.T.; Xi, L.; Monticello, D.J.; Squires, C.H. Molecular mechanisms of biocatalytic desulfurization of fossil fuels (1996), Nat. Biotechnol., 14, 1705-1709.
Organisms: Rhodococcus erythropolis, Rhodococcus erythropolis IGTS8 / ATCC 53968
Protein: gene dszA [Rhodococcus erythropolis, Rhodococcus erythropolis IGTS8 / ATCC 53968]
Natural substrates and products: dibenzothiophene-5,5-dioxide + 2 FMNH2 + O2 -> 2'-hydroxybiphenyl-2-sulfinate + 2 FMN + H2O [Rhodococcus erythropolis, Rhodococcus erythropolis IGTS8 / ATCC 53968]
Cofactors: FMNH2 [Rhodococcus erythropolis]; NADH (the enzyme does not directly react with NADH, but uses the activity of the FMN:NADH oxidoreductase, DszD) [Rhodococcus erythropolis]
Metals and ions: the enzyme does not contain Fe2+ or Zn2+, no stimulation by Fe3+, Fe2+, or Cu2+, enzyme DszA does not require a metal cofactor [Rhodococcus erythropolis]
Inhibitors (-): no inhibition by EDTA [Rhodococcus erythropolis]
Function: metabolism (strain IGTS8 has the ability to convert dibenzothiophene to 2-hydroxybiphenyl with the release of inorganic sulfur. The conversion of dibenzothiophene to 2-hydroxybiphenyl is catalyzed by a multienzyme pathway consisting of two monooxygenases and a desulfinase. The final reaction catalyzed by the desulfinase DszB appears to be the rate limiting step in the pathway) [Rhodococcus erythropolis]
Localisation: soluble [Rhodococcus erythropolis]
Subunits: homodimer (2 * 49579, sequence calculation) [Rhodococcus erythropolis]
Molecular weight: 49579 Da (2 * 49579, sequence calculation) [Rhodococcus erythropolis]; 100000 Da (gel filtration) [Rhodococcus erythropolis]
pH optimum: 7.5 (assay at) [Rhodococcus erythropolis]
Temperature optimum: 30 °C (assay at) [Rhodococcus erythropolis]
Purification: native enzyme from strain IGTS8 by anion exchange chromatography and gel filtration [Rhodococcus erythropolis]
Names used: DBTO2-MO [Rhodococcus erythropolis]; DBTO2-monooxygenase [Rhodococcus erythropolis]; dszA [Rhodococcus erythropolis]